MNXR192503: sulfadiazine:proton antiport

Reaction: 2 PMF [side 1] + sulfadiazinate [side 2] = 2 PMF [side 2] + sulfadiazinate [side 1]
Mass and charge balanced. Transport between compartments.
Compounds:
- PMF (MNXM01; mnx:PMF), H, charge 1, SMILES [H+]
- sulfadiazinate (MNXM1107888; chebi:33127), C10H9N4O2S, charge -1, SMILES NC1=CC=C(S(=O)(=O)[N-]C2=NC=CC=N2)C=C1

The same reaction in each source database:
- ModelSEED rxn47173 (sulfadiazine:proton antiport): 2 H+ [outside] + Sulfadiazine [inside] = 2 H+ [inside] + Sulfadiazine [outside]
